MNXR131682: reaction in the MetaNetX namespace

Reaction: CMP + Unknown = CMP-N-acetyl-beta-neuraminate + Colominic acid(non-reducing N- or O-acylneuraminyl residue)
Not balanced or not checked.
Compounds:
- CMP (MNXM1103302; chebi:60377), C9H12N3O8P, charge -2, SMILES NC1=NC(=O)N([C@@H]2O[C@H](COP(=O)([O-])[O-])[C@@H](O)[C@H]2O)C=C1
- Unknown (MNXM1104963; sabiorkM:7)
- CMP-N-acetyl-beta-neuraminate (MNXM1103953; chebi:57812), C20H29N4O16P, charge -2, SMILES CC(=O)N[C@H]1[C@H]([C@H](O)[C@H](O)CO)O[C@](OP(=O)([O-])OC[C@H]2O[C@@H](N3C=CC(N)=NC3=O)[C@H](O)[C@@H]2O)(C(=O)[O-])C[C@@H]1O
- Colominic acid(non-reducing N- or O-acylneuraminyl residue) (MNXM740815; sabiorkM:7577), C22H34N2O17*2, charge 0, SMILES [*]OC(CO)C(O)C1OC(OC(CO)C(O)C2OC(O[*])(C(=O)O)CC(O)C2NC(C)=O)(C(=O)O)CC(O)C1NC(C)=O
EC numbers: 2.4.99.8 (Transferred entry: 2.4.3.8)

The same reaction in each source database:
- SABIO-RK 13017: CMP-N-acetylneuraminate + Colominic acid(non-reducing N- or O-acylneuraminyl residue) = Unknown + CMP
